Gluconeogenesis in Campylobacter concisus (strain 13826)

Class: Carbohydrate biosynthesis

Member: Fructose-1,6-bisphosphatase class 1, gene fbp (Ccon26_05230), UniProt A7ZCB2, EC 3.1.3.11
  beta-D-fructose 1,6-bisphosphate + H2O = beta-D-fructose 6-phosphate + phosphate [RHEA:11064]
  Cofactors: Mg(2+)
  Location: Cytoplasm
  Evidence for the pathway: by sequence model
Member: Triosephosphate isomerase, gene tpiA (Ccon26_15040), UniProt A7ZEZ4, EC 5.3.1.1
  D-glyceraldehyde 3-phosphate = dihydroxyacetone phosphate [RHEA:18585]
  Location: Cytoplasm
  Evidence for the pathway: by sequence model
